3-oxocholest-4,24-dien-26-oyl-CoA (cpd23999) in ModelSEED biochemistry

formula C48H70N7O18P3S, charge -4, mass 1161.0; SMILES C/C(=C\CC[C@@H](C)[C@H]1CC[C@H]2[C@@H]3CCC4=CC(=O)CC[C@]4(C)[C@H]3CC[C@]12C)C(=O)SCCNC(=O)CCNC(=O)[C@H](O)C(C)(C)COP(=O)([O-])OP(=O)([O-])OC[C@H]1O[C@@H](n2cnc3c(N)ncnc32)[C@H](O)[C@@H]1OP(=O)([O-])[O-]; InChIKey GPXOWXUADRQDFI-HFKOAXHOSA-J

Synonyms: cholest-4,24-dien-3-one-26-oyl-CoA

MetaCyc CPD-13692

Formed in:
- Acceptor + 3-oxocholest-4-en-26-oyl-CoA <=> 3-oxocholest-4,24-dien-26-oyl-CoA + Donor-H2 (rxn23119, EC 1.3.99.-)
- 24-hydroxy-3-oxocholest-4-en-26-oyl-CoA <=> H2O + 3-oxocholest-4,24-dien-26-oyl-CoA (rxn23120, EC 4.2.1.-)